Pathway figure: The MORPH Algorithm: Ranking Candidate Genes for Membership in Arabidopsis and Tomato Pathways
Paper: The MORPH Algorithm: Ranking Candidate Genes for Membership in Arabidopsis and Tomato Pathways. Oren Tzfadia, et al. Plant Cell. 2012 Nov;24(11):4389-4406. PMC3531841, F6
Text mining of the figure suggests these Homo sapiens genes: RUNX2, SEPHS2, UBR5, HSPA4L, HM13, SLC26A4

Caption: Candidate Genes (Numbered Octagons) Generated by MORPH for the Carotenoid Biosynthetic Pathway (Starting from Phytoene).The MEP pathway generates substrates for GGPPS (geranylgeranyl pyrophosphate synthase), which serves as a metabolic hub to feed metabolites to several pathways, including the carotenoid pathway. For simplicity, CCD1 is shown at the pathway end, but the enzyme is known to degrade multiple carotenoid substrates (). Input genes for MORPH analysis included phytoene synthase (PSY), phytoene desaturase (PDS), zeta-carotene isomerase (Z-ISO), zeta-carotene desaturase (ZDS), carotenoid isomerase (CrtISO), lycopene epsilon cyclase (LCYE), lycopene beta cyclase (LCYB), beta-carotene hydroxylase 1 and 2 (HYD 1 and 2), cytochrome P450 hydroxylase 97A (CYP97A), cytochrome P450 hydroxylase 97C (CYP97C), violaxanthin de-epoxidase (VDE), and zeaxanthin epoxidase (ZEP).
